Subunit: KIF3B
Organism: Homo sapiens

Complexes listed under this subunit:
- KIF3B x2 [PDB; PDB:3b6u]
- plus-end kinesin complex: KIF3B, KIF15 [Compleat; PMID 7559760, 10878014]
- Pkd2-Fpc-Kif3b complex: KIF3C, KIF3B, PKHD1, PKD2, PKD2L1 [Compleat; PMID 17008358]